Equation: tRNA(Pyl) + L-pyrrolysine + ATP = L-pyrrolysyl-tRNA(Pyl) + AMP + diphosphate
Left side:
- tRNA(Pyl): GENERIC:9720; reactive part AMP 3'-end residue (CHEBI:78442)
- L-pyrrolysine [L-pyrrolysine zwitterion]: CHEBI:58499; formula C12H21N3O3, charge 0; SMILES C[C@@H]1CC=N[C@H]1C(=O)NCCCC[C@H]([NH3+])C(=O)[O-]
- ATP [ATP(4−)]: CHEBI:30616; formula C10H12N5O13P3, charge -4; SMILES Nc1ncnc2c1ncn2[C@@H]1O[C@H](COP(=O)([O-])OP(=O)([O-])OP(=O)([O-])[O-])[C@@H](O)[C@H]1O
Right side:
- L-pyrrolysyl-tRNA(Pyl): GENERIC:9721; reactive part 3'-(L-pyrrolysyl)adenylyl group (CHEBI:78556)
- AMP [adenosine 5'-monophosphate(2−)]: CHEBI:456215; formula C10H12N5O7P, charge -2; SMILES Nc1ncnc2c1ncn2[C@@H]1O[C@H](COP(=O)([O-])[O-])[C@@H](O)[C@H]1O
- diphosphate [diphosphate(3−)]: CHEBI:33019; formula HO7P2, charge -3; SMILES O=P([O-])([O-])OP(=O)([O-])O
Reaction SMILES (left to right): *P(=O)([O-])OC[C@H]1O[C@@H](N2C=NC3=C(N)N=CN=C32)[C@H](O)[C@@H]1O.C[C@@H]1CC=N[C@H]1C(=O)NCCCC[C@H]([NH3+])C(=O)[O-].NC1=NC=NC2=C1N=CN2[C@@H]1O[C@H](COP(=O)([O-])OP(=O)([O-])OP(=O)([O-])[O-])[C@@H](O)[C@H]1O>>*P(=O)([O-])OC[C@H]1O[C@@H](N2C=NC3=C2N=CN=C3N)[C@H](O)[C@@H]1OC(=O)[C@@H]([NH3+])CCCCNC(=O)[C@@H]1N=CC[C@H]1C.NC1=NC=NC2=C1N=CN2[C@@H]1O[C@H](COP(=O)([O-])[O-])[C@@H](O)[C@H]1O.O=P([O-])([O-])OP(=O)([O-])O
Status: approved, chemically balanced.

Enzymes curated in Swiss-Prot (6 proteins, 6 organisms):
- Methanococcoides burtonii (strain DSM 6242 / NBRC 107633 / OCM 468 / ACE-M): pylS (Q12UB6; by sequence model)
- Methanosarcina acetivorans (strain ATCC 35395 / DSM 2834 / JCM 12185 / C2A): pylS (Q8TUB8; by sequence model)
- Methanosarcina barkeri: pylS (Q6WRH6)
- Methanosarcina barkeri (strain Fusaro / DSM 804): pylS (Q46E77)
- Methanosarcina mazei (strain ATCC BAA-159 / DSM 3647 / Goe1 / Go1 / JCM 11833 / OCM 88) (Methanosarcina frisia): pylS (Q8PWY1; by sequence model)
- Methanosarcina thermophila: pylS (Q1L6A3; by sequence model)

Literature: PMID:5372017, PMID:15372017, PMID:15329732, PMID:15314242

Enzyme classification: EC 6.1.1.26, pyrrolysine--tRNA(Pyl) ligase
Gene Ontology function: GO:0043767 pyrrolysyl-tRNA synthetase activity
Cross-references: MetaCyc 6.1.1.26-RXN; KEGG R08578
Rhea entry RHEA:19277.
